# Atenolol Action Pathway (SMP0000298, PW000366)

Organism: Homo sapiens
Category: Metabolite Pathway / Drug Action

## Description
Atenolol, trade name Tenormin, is a beta blocker prescribed to treat hypertension. Atenolol is a selective beta-1-adrenoceptor antagonist targeting the heart and vascular smooth muscle to inhibit sympathetic activity. Binding of atenolol inhibits the G protein signalling cascade and reduces heart rate, blood pressure, cardiac output and reflex orthostatic hypotension. Beta blockers were once the first line therapy for hypertension, however, current recommendations favour calcium channel blockers and angiotensin converting enzyme inhibitors.

## Reactions
1. Transport: 3 Sodium [Extracellular Space] + Calcium [Cytosol] => Calcium [Extracellular Space] + 3 Sodium [Cytosol]; transporter: Sodium/calcium exchanger 1 (SLC8A1)
2. Transport: Potassium [Cytosol] => Potassium [Extracellular Space]; transporter: Potassium channel subfamily K member 1 (KCNK1), ATP-sensitive inward rectifier potassium channel (IKATP) (KCNJ8, ABCC8, KCNJ11, ABCC9), Voltage-gated rapid delayed rectifying potassium channel (IKr) (KCNE2, KCNH2, ALG10B), Inward rectifier potassium channel (IK1) (KCNJ2, KCNJ4), Voltage-gated slow delayed rectifying potassium channel (IK5) (KCNQ1, KCNE1), Voltage-gated ultra rapid delayed rectifying potassium channel (DLG1, KCNA5), Voltage-gated rapidly activating transient outward delayed rectifying potassium channel (IKto) (KCNIP2, KCND3), Acetylcholine-activated potassium channel (IKACh) (KCNJ5, KCNJ3)
3. Transport: Sodium [Extracellular Space] + Potassium [Cytosol] => Sodium [Cytosol] + Potassium [Extracellular Space]; transporter: Potassium/sodium hyperpolarization-activated cyclic nucleotide-gated channel 4 (HCN4)
4. Transport: 3 Sodium [Cytosol] + 2 Potassium [Extracellular Space] => 3 Sodium [Extracellular Space] + 2 Potassium [Cytosol]; transporter: Sodium/potassium ATPase (ATP1B2, ATP1A1, ATP1B1, FXYD2, ATP1A4, ATP1A2, ATP1B3, ATP1A3)
5. Transport: Sodium [Extracellular Space] => Sodium [Cytosol]; transporter: Voltage-gated sodium channel (INa) (SCN5A, SNTB1, SNTB2, SNTA1)
6. Transport: Calcium [Extracellular Space] => Calcium [Cytosol]; transporter: Voltage-gated T-type calcium channel (ICaT) (CACNA1G, CACNA1H), Voltage-depenent L-type calcium channel (CACNA2D2, CACNB1, CACNA1C)
7. Transport: Calcium [Cytosol] => Calcium [sarcoplasmic reticulum]; transporter: Ryanodine receptor 2 (RYR2)
8. Adenosine triphosphate [Cardiomyocyte, Cytosol] + Water [Cardiomyocyte, Cytosol] + Calcium [Cardiomyocyte, Cytosol] => Adenosine diphosphate [Cardiomyocyte, Cytosol] + Phosphate [Cardiomyocyte, Cytosol] + Calcium [Cardiomyocyte, sarcoplasmic reticulum]; catalyst: Sarcoplasmic/endoplasmic reticulum calcium ATPase 2 (ATP2A2) in sarcoplasmic reticulum; EC 3.6.3.8
9. Troponin + Calcium => Calcium_Troponin; in Cytoplasm

## Regulation
Inhibition (-): Atenolol Inhibition of Beta-1 adrenergic receptor; Atenolol; Beta-1 adrenergic receptor (ADRB1)
Activation (+): cAMP-dependent protein kinase catalytic subunit alpha (PRKACA) [Cytosol]; cAMP-dependent protein kinase type I-alpha regulatory subunit (PRKAR1A) [Cytosol]; G-protein signalling cascade; Beta-1 adrenergic receptor (ADRB1) [Cell Membrane]
Activation (+): cAMP-dependent protein kinase catalytic subunit alpha (PRKACA) [Cytosol]; cAMP-dependent protein kinase catalytic subunit alpha activates Voltage-depenent L-type calcium channel; Voltage-depenent L-type calcium channel (CACNA2D2, CACNA1C, CACNB1) [Cell Membrane]
Activation (+): cAMP-dependent protein kinase catalytic subunit alpha (PRKACA) [Cytosol]; cAMP-dependent protein kinase catalytic subunit alpha activates Ryanodine receptor 2; Ryanodine receptor 2 (RYR2) [sarcoplasmic reticulum]
Activation (+): Calcium [Cytosol]; Calcium activates Ryanodine receptor 2; Ryanodine receptor 2 (RYR2) [sarcoplasmic reticulum]
Activation (+): G-protein signalling cascade; Muscarinic acetylcholine receptor M2 (CHRM2) [Cell Membrane]; Acetylcholine-activated potassium channel (IKACh) (KCNJ5, KCNJ3)
Inhibition (-): Cardiac phospholamban inhibits Sarcoplasmic/endoplasmic reticulum calcium ATPase 2; Sarcoplasmic/endoplasmic reticulum calcium ATPase 2 (ATP2A2); Cardiac phospholamban (PLN) [sarcoplasmic reticulum]
[Calcium:Troponin] activates (+) Tropomyosin (TPM1, TPM2)

## Linked pathways
Atenolol Inhibition of Beta-1 adrenergic receptor; Muscle Contraction via Tropomyosin; G-protein signalling cascade; Cardiac phospholamban inhibits Sarcoplasmic/endoplasmic reticulum calcium ATPase 2; cAMP-dependent protein kinase catalytic subunit alpha activates Voltage-depenent L-type calcium channel; cAMP-dependent protein kinase catalytic subunit alpha activates Ryanodine receptor 2; Calcium activates Ryanodine receptor 2

## Proteins
Sodium/potassium-transporting ATPase subunit alpha-3 (ATP1A3, P13637); Ryanodine receptor 2 (RYR2, Q92736); ATP-binding cassette sub-family C member 8 (ABCC8, Q09428); Sodium channel protein type 5 subunit alpha (SCN5A, Q14524); ATPase, (Na+)/K+ transporting, beta 4 polypeptide (B7ZKV8); Sodium/potassium-transporting ATPase subunit gamma (FXYD2, P54710); Beta-1-syntrophin (SNTB1, Q13884); Troponin; ATP-binding cassette sub-family C member 9 (ABCC9, O60706); Sodium/potassium-transporting ATPase subunit beta-3 (ATP1B3, P54709); Potassium voltage-gated channel subfamily A member 5 (KCNA5, P22460); Disks large homolog 1 (DLG1, Q12959); Sarcoplasmic/endoplasmic reticulum calcium ATPase 2 (ATP2A2, P16615); Sodium/calcium exchanger 1 (SLC8A1, P32418); Inward rectifier potassium channel 2 (KCNJ2, P63252); Muscarinic acetylcholine receptor M2 (CHRM2, P08172); cAMP-dependent protein kinase catalytic subunit alpha (PRKACA, P17612); Sodium/potassium-transporting ATPase subunit beta-1 (ATP1B1, P05026); Sodium/potassium-transporting ATPase subunit beta-2 (ATP1B2, P14415); Voltage-dependent L-type calcium channel subunit alpha-1C (CACNA1C, Q13936); Potassium voltage-gated channel subfamily H member 2 (KCNH2, Q12809); Beta-2-syntrophin (SNTB2, Q13425); Alpha-1-syntrophin (SNTA1, Q13424); Potassium voltage-gated channel subfamily KQT member 1 (KCNQ1, P51787); Sodium/potassium-transporting ATPase subunit alpha-4 (ATP1A4, Q13733); Cardiac phospholamban (PLN, P26678); Potassium/sodium hyperpolarization-activated cyclic nucleotide-gated channel 4 (HCN4, Q9Y3Q4); Sodium/potassium-transporting ATPase subunit alpha-1 (ATP1A1, P05023); Voltage-dependent calcium channel subunit alpha-2/delta-2 (CACNA2D2, Q9NY47); Voltage-dependent T-type calcium channel subunit alpha-1G (CACNA1G, O43497); ATP-sensitive inward rectifier potassium channel 11 (KCNJ11, Q14654); Voltage-dependent T-type calcium channel subunit alpha-1H (CACNA1H, O95180); Voltage-dependent L-type calcium channel subunit beta-1 (CACNB1, Q02641); Beta-1 adrenergic receptor (ADRB1, P08588); cAMP-dependent protein kinase type I-alpha regulatory subunit (PRKAR1A, P10644); Potassium voltage-gated channel subfamily E member 1 (KCNE1, P15382); Kv channel-interacting protein 2 (KCNIP2, Q9NS61); Potassium voltage-gated channel subfamily E member 2 (KCNE2, Q9Y6J6); G protein-activated inward rectifier potassium channel 1 (KCNJ3, P48549); G protein-activated inward rectifier potassium channel 4 (KCNJ5, P48544); Inward rectifier potassium channel 4 (KCNJ4, P48050); Potassium voltage-gated channel subfamily D member 3 (KCND3, Q9UK17); Potassium channel subfamily K member 1 (KCNK1, O00180); Sodium/potassium-transporting ATPase subunit alpha-2 (ATP1A2, P50993); ATP-sensitive inward rectifier potassium channel 8 (KCNJ8, Q15842); Putative Dol-P-Glc:Glc(2)Man(9)GlcNAc(2)-PP-Dol alpha-1,2-glucosyltransferase (ALG10B, Q5I7T1); Tropomyosin beta chain (TPM2, P07951); Tropomyosin alpha-1 chain (TPM1, P09493)

## Metabolites
Adenosine diphosphate; Adenosine triphosphate; Atenolol; Calcium; Phosphate; Potassium; Sodium; Water

## References
PMID 15530629, PMID 1720383, PMID 24687542, PMID 2825170, PMID 10477438, PMID 15164054, PMID 2430951, PMID 7536695, PMID 14702039, PMID 12953268